hydrogen oxidation II (aerobic, NAD)

Source: MetaCyc pathway diagram

Identifier: PWY-5382

Processes:
1. H2 + NAD+ <=> H+ + NADH
   catalysed by: bidirectional hydrogenase (HoxU, HoxE, HoxY, HoxH, HoxF); NADH-dependent hydrogenase (HydB, HydD, HydC, HydA); [NiFe]-hydrogenase (soluble) (HoxF, HoxU, HoxH, HoxY) (needs or is activated by Ni2+, a [4Fe-4S] iron-sulfur cluster, a [2Fe-2S] iron-sulfur cluster, FMN, a [3Fe-3S] iron-sulfur cluster) (inhibited by Cu2+, p-chloromercuribenzoate, Na+, Hg2+, Cd2+, sodium chloride)
